Regulated entity: ARX
Type: protein
Organism: Homo sapiens
Identifier: Q96QS3
Protein name: Homeobox protein ARX

Curated causal relations that act on it:
- PRKCA (Protein kinase C alpha type) up-regulates the activity of ARX by phosphorylation at Ser174 (VSISRSKsYRENGAP).
  Evidence (PMID 30419043; Homo sapiens, HEK-293T cell): We confirm that ARX is phosphorylated by PRKCA and demonstrate phosphorylation at serine 174. We demonstrate that phosphorylation is required for correct transcriptional activity of the ARX protein using transcriptome-wide analysis of gene expression of phospho-null mutants (alanines replacing serines) compared to ARX wild-type (ARX-WT) overexpressed in pancreatic alpha TC cells.
- DLX2 (Homeobox protein DLX-2) increases the expression of ARX by transcriptional regulation (indirect).
  Evidence (PMID 18923043; Homo sapiens; Regulation): Dlx overexpression induces ectopic expression of endogenous Arx and its isolated enhancer, whereas loss of Dlx expression results in reduced Arx expression